L-isoleucine biosynthesis in Staphylococcus aureus (strain Mu50 / ATCC 700699)

Class: Amino-acid biosynthesis

Sub-pathway: 2-oxobutanoate from L-threonine
Step 1 of 1: L-threonine dehydratase biosynthetic IlvA, gene ilvA (SAV2061), UniProt Q99SJ1, EC 4.3.1.19
  L-threonine = 2-oxobutanoate + NH4(+) [RHEA:22108]
  Cofactors: pyridoxal 5'-phosphate
  Function: Catalyzes the anaerobic formation of alpha-ketobutyrate and ammonia from threonine in a two-step reaction. The first step involved a dehydration of threonine and a production of enamine intermediates (aminocrotonate), which tautomerizes to its imine form (iminobutyrate). Both intermediates are unstable and short-lived. The second step is the nonenzymatic hydrolysis of the enamine/imine intermediates to form 2-ketobutyrate and free ammonia. In the low water environment of the cell, the second step is accelerated by RidA (By similarity).

Sub-pathway: L-isoleucine from 2-oxobutanoate
Step 2 of 4: Ketol-acid reductoisomerase (NADP(+)), gene ilvC (SAV2056), UniProt P65151, EC 1.1.1.86
  (2R)-2,3-dihydroxy-3-methylbutanoate + NADP(+) = (2S)-2-acetolactate + NADPH + H(+) [RHEA:22068]
  (2R,3R)-2,3-dihydroxy-3-methylpentanoate + NADP(+) = (S)-2-ethyl-2-hydroxy-3-oxobutanoate + NADPH + H(+) [RHEA:13493]
  Cofactors: Mg(2+)
  Function: Involved in the biosynthesis of branched-chain amino acids (BCAA). Catalyzes an alkyl-migration followed by a ketol-acid reduction of (S)-2-acetolactate (S2AL) to yield (R)-2,3-dihydroxy-isovalerate. In the isomerase reaction, S2AL is rearranged via a Mg-dependent methyl migration to produce 3-hydroxy-3-methyl-2-ketobutyrate (HMKB). In the reductase reaction, this 2-ketoacid undergoes a metal-dependent reduction by NADPH to yield (R)-2,3-dihydroxy-isovalerate.
  Evidence for the pathway: by sequence model
Step 3 of 4: Dihydroxy-acid dehydratase, gene ilvD (SAV2053), UniProt P65156, EC 4.2.1.9
  (2R)-2,3-dihydroxy-3-methylbutanoate => 3-methyl-2-oxobutanoate + H2O [RHEA:24809]
  (2R,3R)-2,3-dihydroxy-3-methylpentanoate => (S)-3-methyl-2-oxopentanoate + H2O [RHEA:27694]
  Cofactors: [2Fe-2S] cluster, Mg(2+)
  Function: Functions in the biosynthesis of branched-chain amino acids. Catalyzes the dehydration of (2R,3R)-2,3-dihydroxy-3-methylpentanoate (2,3-dihydroxy-3-methylvalerate) into 2-oxo-3-methylpentanoate (2-oxo-3-methylvalerate) and of (2R)-2,3-dihydroxy-3-methylbutanoate (2,3-dihydroxyisovalerate) into 2-oxo-3-methylbutanoate (2-oxoisovalerate), the penultimate precursor to L-isoleucine and L-valine, respectively.
  Evidence for the pathway: by sequence model
Step 4 of 4: Probable branched-chain-amino-acid aminotransferase, gene ilvE (SAV0554), UniProt P63512, EC 2.6.1.42
  L-leucine + 2-oxoglutarate = 4-methyl-2-oxopentanoate + L-glutamate [RHEA:18321]
  L-isoleucine + 2-oxoglutarate = (S)-3-methyl-2-oxopentanoate + L-glutamate [RHEA:24801]
  L-valine + 2-oxoglutarate = 3-methyl-2-oxobutanoate + L-glutamate [RHEA:24813]
  Cofactors: pyridoxal 5'-phosphate
